Opening of calcium channel, Calcium influx leads to Trigeminal nerve activation
Key event relationship 1274, AOP-Wiki
Upstream event: Opening of calcium channel, Calcium influx
Downstream event: Trigeminal nerve activation

Part of:
- Volatile Organic Chemicals Activate TRPA1 Receptor to Induce Sensory Pulmonary Irritation (AOP 196)

Description:
Sufficient depolarization of the neuronal membrane from increased calcium may trigger voltage-gated sodium channels leading to propagation of action potential(s).

Empirical evidence:
The basic biology of neuronal action potentials is outside the scope of this review, but is widely available in textbooks and online educational resources.